One subsystem of iSFV_1184, a genome-scale metabolic model of Shigella flexneri 5 str. 8401: 27 reactions and 31 genes.

reaction | equation | compartment | EC | gene rule | PMID
Aconitate isomerase (spontaneous) | Trans-Aconitate <-> Cis-Aconitate | cytosol | 5.3.3.7 | none (spontaneous) | -
Trans-aconitate methyltransferase | Trans-Aconitate + S-Adenosyl-L-methionine -> E-3-carboxy-2-pentenedioate 6-methyl ester + S-Adenosyl-L-homocysteine | cytosol | 2.1.1.144 | SFV_1576 | -
Apolipoprotein N-acyltransferase (phosphatidylethanolamine, periplasm) | Applipoprotein + Phosphatidylethanolamine (dihexadecanoyl, n-C16:0) -> 2-Acyl-sn-glycero-3-phosphoethanolamine (n-C16:0) + Lipoprotein | periplasm | - | lnt and lpp | -
Apolipoprotein N-acyltransferase (phosphatidylglycerol, periplasm) | Applipoprotein + Phosphatidylglycerol (dihexadecanoyl, n-C16:0) -> 2-Acyl-sn-glycero-3-phosphoglycerol (n-C16:0) + Lipoprotein | periplasm | - | lnt and lpp | -
Choline dehydrogenase | Choline + NAD+ -> Betaine aldehyde + H+ + NADH | cytosol | 1.1.1.1 | betA | -
Betaine-aldehyde dehydrogenase | Betaine aldehyde + H2O + NAD+ -> Glycine betaine + 2 H+ + NADH | cytosol | 1.2.1.8 | betB | -
Betaine-aldehyde dehydrogenase | Betaine aldehyde + H2O + NADP+ -> Glycine betaine + 2 H+ + NADPH | cytosol | 1.2.1.8 | betB | -
Cyanide sulfurtransferase | Hydrogen cyanide + Thiosulfate -> H+ + Sulfite + Thiocyanate | cytosol | 2.8.1.1 | glpE | -
DsbD reductase | Fused thiol:disulfide interchange protein (oxidized) + Reduced thioredoxin -> Fused thiol:disulfide interchange protein (reduced) + Oxidized thioredoxin | cytosol | - | (dsbD and trxC) or (dsbD and trxA) | -
DsbG:glutathione thiotransferase | Periplasmic disulfide isomerase/thiol-disulphide oxidase (oxidized) + 2 Reduced glutathione -> Periplasmic disulfide isomerase/thiol-disulphide oxidase (reduced) + Oxidized glutathione | periplasm | - | dsbG | -
DsbA protein reoxidation reaction (aerobic) | Periplasmic protein disulfide isomerase I (reduced) [periplasm] + Ubiquinone-8 [cytosol] -> Periplasmic protein disulfide isomerase I (oxidized) [periplasm] + Ubiquinol-8 [cytosol] | several | - | dsbA and dsbB | -
DsbA protein reoxidation reaction (anaerobic) | Periplasmic protein disulfide isomerase I (reduced) [periplasm] + Menaquinone 8 [cytosol] -> Periplasmic protein disulfide isomerase I (oxidized) [periplasm] + Menaquinol 8 [cytosol] | several | - | dsbA and dsbB | -
DsbC:glutathione thiotransferase | Protein disulfide isomerase II (oxidized) + 2 Reduced glutathione -> Protein disulfide isomerase II (reduced) + Oxidized glutathione | periplasm | - | dsbC | -
Catalase | 2 Hydrogen peroxide -> 2 H2O + O2 | cytosol | 1.11.1.21, 1.11.1.6 | katE or katG | - Closed in the default model.
Carbamate kinase | ATP + CO2 + Ammonium <-> ADP + Carbamoyl phosphate + 2 H+ | cytosol | 2.7.2.2 | arcC | -
Flavodoxin reductase (NADPH) | 2 Flavodoxin semi oxidized + NADPH -> 2 Flavodoxin reduced + H+ + NADP+ | cytosol | - | (fldA and fpr) or (fldB and fpr) | -
HCO3 equilibration reaction | CO2 + H2O <-> H+ + Bicarbonate | cytosol | 4.2.1.1 | yadF | -
Glutaredoxin reductase | Glutaredoxin (oxidized) + 2 Reduced glutathione -> Glutaredoxin (reduced) + Oxidized glutathione | cytosol | 1.8.4.2 | grxB or grxC or ydhD or grxA | -
Glutathione peridoxase | 2 Reduced glutathione + Hydrogen peroxide -> Oxidized glutathione + 2 H2O | cytosol | 1.11.1.9 | btuE | -
Oxamate transcarbamoylase | Oxalureate + Phosphate -> Carbamoyl phosphate + Oxamate | cytosol | 2.1.3.5 | - | -
Phosphonate hydrogenase (periplasm) | H2O + Phosphonate -> Hydrogen + Phosphate | periplasm | - | phoA | -
Superoxide dismutase | 2 H+ + 2 Superoxide anion -> Hydrogen peroxide + O2 | cytosol | 1.15.1.1 | sodA or sodB | - Closed in the default model.
Superoxide dismutase | 2 H+ + 2 Superoxide anion -> Hydrogen peroxide + O2 | periplasm | 1.15.1.1 | sodC | - Closed in the default model.
Hydrogen peroxide reductase (thioredoxin) | Hydrogen peroxide + Reduced thioredoxin -> 2 H2O + Oxidized thioredoxin | cytosol | 1.11.1.15, 1.11.1.16 | (bcp and trxA) or (bcp and trxC) or btuE | -
Uricase | 2 H2O + O2 + Urate -> Allantoin + CO2 + Hydrogen peroxide | cytosol | 1.7.3.3 | - | -
Selenophosphate synthase | ATP + H2O + Selenide -> AMP + Phosphate + Selenophosphate | cytosol | 2.7.9.3 | selD | -
Flavodoxin reductase (NADPH) | Flavodoxin (oxidized) - obsolete + H+ + NADPH -> Flavodoxin (reduced) - obsolete + NADP+ | cytosol | 1.19.1.1 | (fldA and fpr) or (fldB and fpr) | -

Genes: SFV_1576, lnt, lpp, betA, glpE, betB, dsbD, trxC, trxA, dsbG, dsbA, dsbB, dsbC, katE, katG, arcC, fldA, fpr, fldB, yadF, grxB, grxC, ydhD, grxA, btuE, phoA, sodA, sodB, sodC, bcp, selD

Subsystem: Unassigned